MNXR202514: reaction in the MetaNetX namespace

Reaction: reduced [NADPH--hemoprotein reductase] (MNXM1090405) + dodecan-1-ol (MNXM11431) + O2 (MNXM735438) = oxidized [NADPH--hemoprotein reductase] (MNXM1090406) + 1,3-dodecanediol (MNXM1379536) + H2O (WATER)
Not balanced or not checked.
Compounds:
- reduced [NADPH--hemoprotein reductase] (MNXM1090405; rheaG:11964)
- dodecan-1-ol (MNXM11431; chebi:28878), C12H26O, charge 0, SMILES CCCCCCCCCCCCO
- O2 (MNXM735438; chebi:15379), O2, charge 0, SMILES O=O
- oxidized [NADPH--hemoprotein reductase] (MNXM1090406; rheaG:11965)
- 1,3-dodecanediol (MNXM1379536; chebi:195421), C12H26O2, charge 0, SMILES CCCCCCCCCC(O)CCO
- H2O (WATER; mnx:WATER), H2O, charge 0, SMILES [H]O[H]

The same reaction in each source database:
- Rhea 76771: dodecan-1-ol + reduced [NADPH--hemoprotein reductase] + O2 = 1,3-dodecanediol + oxidized [NADPH--hemoprotein reductase] + H2O + H(+)
